Massachusetts Health Reform was Cost Saving for Individuals with New Venous Thromboembolism: A Cost-effectiveness Analysis
Massachusetts Health Reform was Cost Saving for Individuals with New Venous Thromboembolism: A Cost-effectiveness Analysis. Alok Kapoor, et al. Med Care. ;54(5):474-482. PMC4833580, Figure 1a

Circles represent chance events whereas triangles represent outcomes that lead to recursive, Markov model () – Death, VTE recurrent, VTE no AC, VTE acute. In the initial pathway depicted above, there is first a risk of death from background causes or VTE. In the next branch point, we segregate patients into relative probability of being supratherapeutic, subtherapeutic, or therapeutic based on data from Free Care patients prior to Health Reform versus patients previously on Free Care who became newly insured post reform. The therapeutic category determines the subsequent risk for more VTE or major bleeding depicted by the next set of branch points. Finally a patient can continue anticoagulation during the first three month cycle versus complete anticoagulation if already having completed two cycles (6 months being the mean duration of therapy in our population)Abbreviations: VTE = venous thromboembolism, AC = anticoagulation

Automatic matches of the figure's words to Homo sapiens gene names (unchecked): ADCY3, ADCY5, ADCY4, ADCY1, ADCY7, ADCY2, ADCY6, ADCY10, MAP6, ADCY8, ADCY9
